Tprg1 (MGI:MGI:1918588)
Organism: Mus musculus
Type: Gene Ontology causal activity model

Annotated activities:
- Tprg1 has no recorded biological process [no data found: GO_REF:0000015]
- Tprg1 has no recorded molecular function [no data found: GO_REF:0000015]
Other statements:
- Tprg1 (located in cytoplasm) [direct assay: PMID 18256694]